Glycolysis in Gemmatimonas aurantiaca (strain DSM 14586 / JCM 11422 / NBRC 100505 / T-27)

Class: Carbohydrate degradation

Sub-pathway: pyruvate from D-glyceraldehyde 3-phosphate
Step 4 of 5: Enolase, gene eno (GAU_1301), UniProt C1A7Y3, EC 4.2.1.11
  (2R)-2-phosphoglycerate = phosphoenolpyruvate + H2O [RHEA:10164]
  Cofactors: Mg(2+)
  Location: Cytoplasm. Secreted. Cell surface
  Function: Catalyzes the reversible conversion of 2-phosphoglycerate (2-PG) into phosphoenolpyruvate (PEP). It is essential for the degradation of carbohydrates via glycolysis.
  Evidence for the pathway: by sequence model
